Increased, 5-HT3 (5-hydroxytryptamine) leads to Increased, seizure
Key event relationship 1445, AOP-Wiki
Upstream event: Increased, 5-HT3 (5-hydroxytryptamine)
Downstream event: Increased, seizure

Part of:
- Network of SSRIs (selective serotonin reuptake inhibitors) (AOP 214)